Reaction: Extracellular lipopolysaccharide group O:28ab with a very long O antigen polysaccharide + undecaprenyl diphosphate = Periplasmic O antigen group O:28ab polysaccharide with a very long chain length (100 repeat units) + Core oligosaccharide lipid A
Not balanced or not checked.
Compounds:
- Extracellular lipopolysaccharide group O:28ab with a very long O antigen polysaccharide (MNXM1092101; biggM:LPS28ab_VL)
- undecaprenyl diphosphate (MNXM1364680; chebi:53042), C55H92O7P2, charge 0, SMILES CC(C)=CCCC(C)=CCCC(C)=CCCC(C)=CCCC(C)=CCCC(C)=CCCC(C)=CCCC(C)=CCCC(C)=CCCC(C)=CCCC(C)=CCOP(=O)(O)OP(=O)(O)O
- Periplasmic O antigen group O:28ab polysaccharide with a very long chain length (100 repeat units) (MNXM1092309; biggM:OA28ab_VL)
- Core oligosaccharide lipid A (MNXM47647; biggM:colipa), C176H307N2O100P4, charge -7, SMILES CCCCCCCCCCCCCC(=O)OC(CCCCCCCCCCC)CC(=O)OC1C(NC(=O)CC(CCCCCCCCCCC)OC(=O)CCCCCCCCCCC)C(OCC2OC(OP(=O)([O-])O)C(NC(=O)CC(O)CCCCCCCCCCC)C(OC(=O)CC(O)CCCCCCCCCCC)C2O)OC(COC2(C(=O)[O-])CC(OC3(C(=O)[O-])CC(OC4(C(=O)[O-])CC(O)C(O)C(C(O)CO)O4)C(OC4OC(C)C(O)C(O)C4O)C(C(O)CO)O3)C(OC3OC(C(O)CO)C(OP(=O)([O-])O)C(OC4OC(C(O)COC5OC(C(O)CO)C(O)C(O)C5O)C(OP(=O)([O-])O)C(OC5OC(COC6OC(CO)C(O)C(O)C6O)C(O)C(OC6OC(CO)C(O)C(O)C6OC6OC(COC7OC(C(O)CO)C(O)C(O)C7O)C(O)C(O)C6O)C5O)C4O)C3O)C(C(O)CO)O2)C1OP(=O)([O-])O

The same reaction in each source database:
- BiGG: H+ + Undecaprenyl diphosphate + Extracellular lipopolysaccharide group O:28ab with a very long O antigen polysaccharide = Core oligosaccharide lipid A + Periplasmic O antigen group O:28ab polysaccharide with a very long chain length (100 repeat units)

Names: Very long O-antigen consisting of 100 repeat units group O:28ab to lipopolysaccharide ligase

Source identifiers: BiGG OA28abLVL
MetaNetX MNXR159880
